RHEA:54692: labda-7,13-dienyl diphosphate synthase

Enzyme classification: EC 5.5.1.30, labda-7,13-dienyl diphosphate synthase
Equation: (2E,6E,10E)-geranylgeranyl diphosphate = (13E)-labda-7,13-dien-15-yl diphosphate
Left side:
- (2E,6E,10E)-geranylgeranyl diphosphate [2-trans,6-trans,10-trans-geranylgeranyl diphosphate(3−)]: CHEBI:58756; formula C20H33O7P2, charge -3; SMILES CC(C)=CCC/C(C)=C/CC/C(C)=C/CC/C(C)=C/COP(=O)([O-])OP(=O)([O-])[O-]
Right side:
- (13E)-labda-7,13-dien-15-yl diphosphate [(5S,9S,10S,13E)-labda-7,13-dien-15-yl diphosphate(3−)]: CHEBI:63682; formula C20H33O7P2, charge -3; SMILES CC1=CC[C@H]2C(C)(C)CCC[C@]2(C)[C@H]1CC/C(C)=C/COP(=O)([O-])OP(=O)([O-])[O-]
Reaction SMILES (left to right): CC(C)=CCC/C(C)=C/CC/C(C)=C/CC/C(C)=C/COP(=O)([O-])OP(=O)([O-])[O-]>>[H][C@@]12CC=C(C)[C@H](CC/C(C)=C/COP(=O)([O-])OP(=O)([O-])[O-])[C@@]1(C)CCCC2(C)C
Status: approved, chemically balanced.
Cross-references: MetaCyc RXN-14242; KEGG R11871

Enzymes curated in Swiss-Prot (1 proteins, 1 organisms):
- Streptomyces clavuligerus: SCLAV_p0490, Labda-7,13-dienyl diphosphate synthase (D5SJ87; curator inference; PMID:26814669)

Literature: PMID:26814669
